A KEGG ortholog group

## Functional classification
KEGG Orthology (KO) > Brite Hierarchies > Protein families: genetic information processing > Transcription factors
Transcription factors > Prokaryotic type > Helix-turn-helix > CRP/FNR family

Name of this ortholog: CRP/FNR family transcriptional regulator, nitrogen oxide reductase regulator
KEGG ortholog K21564
Symbol: nnrR

## Cross-references
COG: COG0664

## References
Tosques IE et al. Cloning and characterization of nnrR, whose product is required for the expression of proteins involved in nitric oxide metabolism in Rhodobacter sphaeroides 2.4.3. J Bacteriol 178:4958-64 (1996) PMID:8759861
Sabaty M et al. Nitrite and nitrous oxide reductase regulation by nitrogen oxides in Rhodobacter sphaeroides f. sp. denitrificans IL106. J Bacteriol 181:6028-32 (1999) PMID:10498715
